Complex: AMPA receptor complex (anti-GluA2-c)
Species: Rattus norvegicus
Database: CORUM
Description: Native AMPA-type glutamate receptors from brain were shown to appear with heteromultimeric architecture: a defined core with a variable periphery resulting in an apparent molecular mass between 0.6 and 1 MDa.These protein complexes are responsible for a variety of processes in the mammalian brain including fast excitatory neurotransmission, postsynaptic plasticity, or synapse development. In the study, several AMPA receptors were detected, e.g. dependent on the purification conditions. We only included the six protein complexes of this set, which were purified under stringent conditions (solubilization with CL-91) and where more than 50% of the subunits were target knockout-controlled. Since Shisa9 from rat was not available in the UniProt database at the time of annotation, the orthologous protein from homo sapiens was used.
Functions: AMPA glutamate receptor activity; membrane; regulation of synaptic plasticity; synapse organization; synaptic signaling
Cell line: rat brain
Purification: coimmunoprecipitation; blue native page
Reference: PMID 22632720

Subunits (18):
- Cacng2 (calcium voltage-gated channel auxiliary subunit gamma 2): Voltage-dependent calcium channel gamma-2 subunit
- Cacng3 (calcium voltage-gated channel auxiliary subunit gamma 3): Voltage-dependent calcium channel gamma-3 subunit
- Cnih2 (cornichon family AMPA receptor auxiliary protein 2): Protein cornichon homolog 2
- Cnih3 (cornichon family AMPA receptor auxiliary protein 3): Protein cornichon homolog 3
- Frrs1l (ferric-chelate reductase 1-like): DOMON domain-containing protein FRRS1L
- Gria1 (glutamate ionotropic receptor AMPA type subunit 1): Glutamate receptor 1
- Gria2 (glutamate ionotropic receptor AMPA type subunit 2): Glutamate receptor 2
- Gria3 (glutamate ionotropic receptor AMPA type subunit 3): Glutamate receptor 3
- Gria4 (glutamate ionotropic receptor AMPA type subunit 4): Glutamate receptor 4
- Gsg1l (GSG1-like): Germ cell-specific gene 1-like protein
- Nrn1 (neuritin 1): Neuritin
- Olfm1 (olfactomedin 1): Noelin
- Olfm2 (olfactomedin 2): Noelin-2
- Olfm3 (olfactomedin 3): Noelin-3
- Prrt1 (proline-rich transmembrane protein 1): Proline-rich transmembrane protein 1
- Shisa9 (shisa family member 9): Protein shisa-9
- Vwc2 (von Willebrand factor C domain containing 2): Similar to crossveinless 2 CG15671-PA, isoform CRA_a
- Vwc2l (von Willebrand factor C domain containing 2 like): Similar to PSST739 protein (Predicted)
